MK-13 (cpd25795) in ModelSEED biochemistry

formula C76H112O2, charge 0, mass 1056.0; SMILES CC(C)=CCC/C(C)=C/CC/C(C)=C/CC/C(C)=C/CC/C(C)=C/CC/C(C)=C/CC/C(C)=C/CC/C(C)=C/CC/C(C)=C/CC/C(C)=C/CC/C(C)=C/CC/C(C)=C/CC/C(C)=C/CC1=C(C)C(=O)c2ccccc2C1=O; InChIKey PZCKKEDSUIYKTM-HWRCDASFSA-N

Synonyms: MK13; menaquinone-13

MetaCyc CPD-9721

Formed in:
- Acceptor + MKH2-13 <=> MK-13 + Donor-H2 (rxn21448)
Consumed in:
- NADPH + H+ + MK-13 <=> NADP + MKH2-13 (rxn36822, EC 1.6.5.2)
- NADH + H+ + MK-13 <=> NAD + MKH2-13 (rxn36823, EC 1.6.5.2)